microRNA: hsa-miR-1234-3p
Species: Mus musculus
Database: miRTarBase
Content: experimentally tested microRNA to target interactions; genes are those of the organism named

Weak evidence from HITS-CLIP聽, PMID 24038734 (1):
Vav3
